The catecholamine system in health and disease —Relation to tyrosine 3-monooxygenase and other catecholamine-synthesizing enzymes—
The catecholamine system in health and disease —Relation to tyrosine 3-monooxygenase and other catecholamine-synthesizing enzymes—. Toshiharu Nagatsu. Proc Jpn Acad Ser B Phys Biol Sci. 2006;82(10):388-415. PMC4338835, F3

Enzymes related to the biosynthetic pathway of catecholamines from tyrosine regulated by tyrosine 3-monooxygenase (tyrosine hydroxylase, TH) and those of the pteridine cofactor [(6R)-L-erythro-5,6,7,8-tetrahydrobiopterin (BH4)] from guanosine triphosphate (GTP): tyrosine 3-monooxygenase (tyrosine hydroxylase, TH), aromatic L-amino acid decarboxylase (AADC), dopamine β-monooxygenase (dopamine β-hydroxylase, DBH), noradrenaline (phenylethanolamine) N-methyltransferase (PNMT); GTP cyclohydrolase I (GCH1), pyruvoyltetrahydropterin synthase (PTPS), sepiapterin reductase (SPR), 4a-carbinolamine tetrahydropterin dehydratase, dihydropteridine reductase (DPR).

Text mining of the figure suggests these Homo sapiens genes: SPR, TH, DBH, PNMT
Text mining of the figure suggests these Mus musculus genes: oh, Spr, Th, Dbh, Pnmt
